Enzyme: ginsenoside F1 6-O-glucosyltransferase
EC 2.4.1.366
Class: Transferases > Glycosyltransferases > Hexosyltransferases
Systematic name: UDP-alpha-D-glucose:ginsenoside F1 6-O-glucosyltransferase
Also called: UGTPg101 (gene name)

Reaction:
  UDP-alpha-D-glucose + ginsenoside F1 = UDP + (20S)-ginsenoside Rg1

Reactions in KEGG:
  UDP-glucose + Protopanaxatriol <=> UDP + Ginsenoside F1 (R12995)
  UDP-glucose + Ginsenoside F1 <=> UDP + Ginsenoside Rg1 (R12387)

Substrates:
  UDP-alpha-D-glucose; ginsenoside F1

Products:
  UDP; (20S)-ginsenoside Rg1

Pathways:
  Biosynthesis of various plant secondary metabolites (map00999)
  Biosynthesis of secondary metabolites (map01110)

Comment:
  The enzyme, characterized from the plant Panax ginseng, glucosylates the C-6 position of ginsenoside F1. The enzyme also glucosylates the C-20 position of protopanaxatriol, which forms ginsenoside F1 (cf. EC 2.4.1.363, ginsenoside 20-O-glucosyltransferase). However, unlike EC 2.4.1.367, ginsenoside 6-O-glucosyltransferase, it is not able to glucosylate the C-6 position of protopanaxatriol when position C-20 is not glucosylated.

Orthologs:
  ginsenoside F1 6-O-glucosyltransferase (UGTPg101, K23523)

History:
  EC 2.4.1.366 created 2019

References:
  Wei W et al. Characterization of Panax ginseng UDP-Glycosyltransferases Catalyzing Protopanaxatriol and Biosyntheses of Bioactive Ginsenosides F1 and Rh1 in Metabolically Engineered Yeasts. Mol Plant 8:1412-24 (2015) PMID:26032089
